Scheme of flavonoid metabolic pathway arising from chalcone (not analyzed)
Non-targeted metabolite profiling of citrus juices as a tool for variety discrimination and metabolite flow analysis. Vicent Arbona, et al. BMC Plant Biol. 2015;15:38. PMC4329192, F5

Scheme of flavonoid metabolic pathway arising from chalcone (not analyzed). On every compound a color scale indicates relative amounts in juices of each variety studied. Sample ID followed the same order as in Table .
